Reaction: thiocyanate (MNXM1363636) + ascorbigen (MNXM726115) = L-ascorbate (MNXM727871) + indolylmethylisothiocyanate (MNXM7445)
Mass and charge balanced.
Compounds:
- thiocyanate (MNXM1363636; chebi:18022), CNS, charge -1, SMILES N#C[S-]
- ascorbigen (MNXM726115; chebi:64944), C15H15NO6, charge 0, SMILES O=C1O[C@@H]2[C@@H](O)CO[C@]2(O)C1(O)CC1=CNC2=CC=CC=C12
- L-ascorbate (MNXM727871; chebi:38290), C6H7O6, charge -1, SMILES O=C1O[C@H]([C@@H](O)CO)C([O-])=C1O
- indolylmethylisothiocyanate (MNXM7445; metacycM:CPDQT-429), C10H8N2S, charge 0, SMILES S=C=NCC1=CNC2=C1C=CC=C2

The same reaction in each source database:
- ModelSEED: L-Ascorbate + indol-3-ylmethylisothiocyanate = Thiocyanate + ascorbigen

Names: RXN-12207.c

Source identifiers: ModelSEED rxn22530
MetaNetX MNXR176311
